MNXR197800: reaction in the MetaNetX namespace

Reaction: beta-D-glucose (MNXM1364060) + D-glucose (MNXM1364061) = D-cellobiose (MNXM726888) + H2O (WATER)
Mass and charge balanced.
Compounds:
- beta-D-glucose (MNXM1364060; chebi:15903), C6H12O6, charge 0, SMILES OC[C@H]1O[C@@H](O)[C@H](O)[C@@H](O)[C@@H]1O
- D-glucose (MNXM1364061; chebi:4167), C6H12O6, charge 0, SMILES OC[C@H]1OC(O)[C@H](O)[C@@H](O)[C@@H]1O
- D-cellobiose (MNXM726888; chebi:17057), C12H22O11, charge 0, SMILES OC[C@H]1O[C@@H](O[C@H]2[C@H](O)[C@@H](O)C(O)O[C@@H]2CO)[C@H](O)[C@@H](O)[C@@H]1O
- H2O (WATER; mnx:WATER), H2O, charge 0, SMILES [H]O[H]

The same reaction in each source database:
- Rhea 30679: D-cellobiose + H2O = beta-D-glucose + D-glucose
